Pathway figure: Hypothetical diagram of possible sites of action of non-opioids in the regulatory pathway of IL-6
Paper: Mechanisms of Non-Opioid Analgesics Beyond Cyclooxygenase Enzyme Inhibition. May Hamza, et al. Curr Mol Pharmacol. ;2(1):1-14. PMC2749259, F2
Automatic matches of the figure's words to Homo sapiens gene names (unchecked): JAK1, STAT3, STAT1, SOCS3

Caption: A hypothetical diagram of possible sites of action of non-opioids in the regulatory pathway of IL-6. IL-6 binds to IL-6 receptor forming a hexadimer with intracellular gp-130 molecule. This activates (phosphorylates) JAK-1 (Janus kinase 1), which leads to the phosphorylation of gp-130 and subsequently the activation of STAT1 and STAT 3 (signal transducers and activators of transcription). The activation of this signaling cascade results in the induction of SOCS3 formation that ultimately inhibits the signaling transduction of IL-6. PGE2via EP2 and EP4 receptors activates adenylyl cyclase leading to the formation of cAMP that activates (protein kinase A) PKA and subsequently NFkB (nuclear factor kappa B). NFκB activation results in further IL-6 expression and it also interferes with activation of STAT. Non-opioids interfere with synthesis of PGE2, the degradation of c-AMP and also regulates SOCS 3and NFκB. It should be noted that non-opioids have different effects on these targets in different cells and under different experimental conditions.
